# CASP8AP2 (caspase 8 associated protein 2)

Organism: Homo sapiens
Source: CollecTRI2
Regulator class: transcription cofactor
Content: signed links from curated resources and from text mining of abstracts (ExTRI2); counts in brackets are statements of an increase or a decrease

Activated targets (6):
- ADA (adenosine deaminase): ExTRI2; PMID 18408764
- CASP8 (caspase 8): ExTRI2; PMID 17377497
- IFT43 (intraflagellar transport 43): ExTRI2; PMID 9285582, 26740177
- MYB (MYB proto-oncogene, transcription factor): ExTRI2; PMID 18408764
- MYC (MYC proto-oncogene, bHLH transcription factor): ExTRI2; PMID 18408764
- NEFH (neurofilament heavy chain): ExTRI2 (2 up, 0 down); PMID 22216762

Repressed targets (6):
- CDKN2A (cyclin dependent kinase inhibitor 2A): ExTRI2 (0 up, 2 down); PMID 32910455
- LEF1 (lymphoid enhancer binding factor 1): ExTRI2 (0 up, 2 down); PMID 35139734
- CD44 (CD44 molecule (IN blood group)): ExTRI2; PMID 35139734
- NR3C1 (nuclear receptor subfamily 3 group C member 1): ExTRI2 (0 up, 3 down); PMID 12477726
- JAG1 (jagged canonical Notch ligand 1): ExTRI2; PMID 35139734
- SALL4 (spalt like transcription factor 4): ExTRI2; PMID 35139734

Targets with no sign in the literature, given a positive sign by the database's default rules (1):
- ZEB1 (zinc finger E-box binding homeobox 1): ExTRI2; PMID 27526108
